Dactinomycin
Oryctolagus cuniculus, Comparative Toxicogenomics Database, MeSH D003609

Interactions in context:
- Dactinomycin inhibits the reaction [1-O-hexadecyl-2-N-methylcarbamylphosphatidylcholine results in increased expression of PTGS2 mRNA] (PMID 9375567)
- Dactinomycin inhibits the reaction [Tetradecanoylphorbol Acetate results in increased expression of PTGS2 mRNA] (PMID 9375567)
